Ubiquitin E3 ligase (SMAD7-SMURF1) - TGF(beta)
Homo sapiens, CORUM

SMAD7 enhances the interaction between SMURF1 and the TGF-beta receptor complex.

Synonyms: SMAD7-SMURF1-TGF-beta receptor complex
Functions: cytoplasm; ubiquitin-dependent protein catabolic process; transforming growth factor beta receptor signaling pathway; protein ubiquitination; proteasome-mediated ubiquitin-dependent protein catabolic process
Cell line: COS cells
Purification: anti tag coimmunoprecipitation
Reference: PMID 11278251

Subunits (4):
- SMAD7 (SMAD family member 7): Mothers against decapentaplegic homolog 7
- SMURF1 (SMAD specific E3 ubiquitin protein ligase 1): E3 ubiquitin-protein ligase SMURF1
- TGFBR1 (transforming growth factor beta receptor 1): TGF-beta receptor type-1
- TGFBR2 (transforming growth factor beta receptor 2): TGF-beta receptor type-2
